Pathway: D-glucarate degradation
Organism: Streptomyces avermitilis (strain ATCC 31267 / DSM 46492 / JCM 5070 / NBRC 14893 / NCIMB 12804 / NRRL 8165 / MA-4680)

Class: Carbohydrate acid metabolism

Sub-pathway: 2,5-dioxopentanoate from D-glucarate
Step 2 of 2: Probable 5-dehydro-4-deoxyglucarate dehydratase 2, gene SAV_5580, UniProt Q82BX4, EC 4.2.1.41
  5-dehydro-4-deoxy-D-glucarate + H(+) = 2,5-dioxopentanoate + CO2 + H2O [RHEA:24608]
Step 2 of 2: Probable 5-dehydro-4-deoxyglucarate dehydratase 1, gene SAV_6360, UniProt Q829P9, EC 4.2.1.41
  5-dehydro-4-deoxy-D-glucarate + H(+) = 2,5-dioxopentanoate + CO2 + H2O [RHEA:24608]
